Reaction: Cyanidin 3-O-beta-D-glucoside + 1-O-Vanilloyl-beta-D-glucose <-> Vanillate + Cyanin (SABIO-RK)
MetaNetX Reaction: MNXR172254

Delphinium grandiflorum: cyanidin 3-O-glucoside 7-O-glucosyltransferase (acyl-glucose) (EC 2.4.1.300).
  Cyanidin 3-O-beta-D-glucoside + 1-O-Vanilloyl-beta-D-glucose => Vanillate + Cyanin; recombinant; pH 6, 30 °C; Km(1-O-Vanilloyl-beta-D-glucose) 0.0002608 ± 5.86e-05 M, concentration(Cyanidin 3-O-beta-D-glucoside) 0.0002 M, kcat/Km(1-O-Vanilloyl-beta-D-glucose) 390 M^-1 s^-1, kcat 0.1 ± 0.02 s^-1, concentration(1-O-Vanilloyl-beta-D-glucose) 2e-05 to 8e-05 M, concentration(unknown compound) 0.00484 to 0.0061 mg/ml
  1-O-Vanilloyl-beta-D-glucose + Cyanidin 3-O-beta-D-glucoside => Cyanin + Vanillate; recombinant; pH 6, 30 °C; kcat/Km(Cyanidin 3-O-beta-D-glucoside) 7300 M^-1 s^-1, concentration(unknown compound) 0.00484 to 0.0061 mg/ml, kcat 0.17 ± 0.02 s^-1, Km(Cyanidin 3-O-beta-D-glucoside) 2.29e-05 ± 4.5e-06 M, concentration(Cyanidin 3-O-beta-D-glucoside) 1e-05 to 8e-05 M, concentration(1-O-Vanilloyl-beta-D-glucose) 0.001 M
Dianthus caryophyllus: cyanidin 3-O-glucoside 5-O-glucosyltransferase (acyl-glucose) (EC 2.4.1.299).
  1-O-Vanilloyl-beta-D-glucose + Cyanidin 3-O-beta-D-glucoside => Vanillate + Cyanin; pH 5, 30 °C; kcat/Km(Cyanin) 4500 M^-1 s^-1, concentration(1-O-Vanilloyl-beta-D-glucose) 0.001 M, concentration(Cyanin) 1e-05 to 8e-05 M, Km(Cyanin) 1.3e-05 ± 2.8e-06 M, concentration(unknown compound) 0.00484 to 0.0061 mg/ml, kcat 0.06 ± 0.02 s^-1
  Cyanidin 3-O-beta-D-glucoside + 1-O-Vanilloyl-beta-D-glucose => Cyanin + Vanillate; recombinant; pH 6, 30 °C; concentration(1-O-Vanilloyl-beta-D-glucose) 0.001 M, Km(Cyanidin 3-O-beta-D-glucoside) 6.5e-06 ± 1.3e-06 M, concentration(Cyanidin 3-O-beta-D-glucoside) 1e-05 to 8e-05 M, concentration(unknown compound) 0.00484 to 0.0061 mg/ml, kcat 0.07 ± 0.03 s^-1, kcat/Km(Cyanidin 3-O-beta-D-glucoside) 1e+04 M^-1 s^-1
  1-O-Vanilloyl-beta-D-glucose + Cyanidin 3-O-beta-D-glucoside => Cyanin + Vanillate; recombinant; pH 6, 30 °C; kcat/Km(1-O-Vanilloyl-beta-D-glucose) 230 M^-1 s^-1, concentration(1-O-Vanilloyl-beta-D-glucose) 2e-05 to 8e-05 M, kcat 0.012 ± 0.002 s^-1, concentration(unknown compound) 0.00484 to 0.0061 mg/ml, concentration(Cyanidin 3-O-beta-D-glucoside) 0.0002 M, Km(1-O-Vanilloyl-beta-D-glucose) 5.19e-05 ± 5.8e-06 M
Dianthus caryophyllus: cyanidin 3-O-glucoside 5-O-glucosyltransferase (acyl-glucose) (EC 2.4.1.299), AA5GT (E3W9M2). Source: A novel glucosylation reaction on anthocyanins catalyzed by acyl-glucose-dependent glucosyltransferase in the petals of carnation and delphinium (PMID 20971893).
  1-O-Vanilloyl-beta-D-glucose + Cyanidin 3-O-beta-D-glucoside => Cyanin + Vanillate; tissue petal; pH 5, 30 °C; kcat/Km(1-O-Vanilloyl-beta-D-glucose) 290 M^-1 s^-1, concentration(1-O-Vanilloyl-beta-D-glucose) 2e-05 to 8e-05 M, Km(1-O-Vanilloyl-beta-D-glucose) 4.65e-05 ± 4.6e-06 M, concentration(unknown compound) 0.00484 to 0.0061 mg/ml, concentration(Cyanidin 3-O-beta-D-glucoside) 0.0002 M, kcat 0.013 ± 0.002 s^-1